Relations of Homo sapiens GPX1 in HumanCyc, through Pathway Commons
The pairs below are inferred automatically from reactions and complexes. Any citations are for those, not for the pair itself.

GPX1 catalyses a step that follows the step catalysed by ACOX1 [PMID 5549561, 8204670, 17458872]; ACOX2 [PMID 5549561, 8204670, 8387517]; ACOX3 [PMID 5549561, 8204670]; ALOX12B [PMID 6816802, 8428933, 9618483, 11115402]; AOC1 [PMID 5549561, 8144586, 8204670]; AOC2 [PMID 5549561, 8204670, 19588076]; AOC3 [PMID 5549561, 8204670, 8428933, 8920635, 15184668, 16081681 and 1 more]; AOX1 [PMID 43154, 807573, 3457020, 5549561, 8204670, 8428933 and 7 more]; BZW1 [PMID 5549561, 8204670]; CYBB [PMID 5549561, 8204670]; DAO [PMID 5549561, 8204670, 16616139]; DUOX1 [PMID 5549561, 8204670]; DUOX2 [PMID 5549561, 8204670]; ERO1A [PMID 5549561, 8204670, 11707280]; ERO1B [PMID 5549561, 8204670, 11707280]; ESD [PMID 4436331, 5549561, 6816802, 8204670]; ETHE1 [PMID 5549561, 6816802, 8204670, 19136963, 23144459]; GFER [PMID 5549561, 8204670]; GSS [PMID 807573, 2501828, 3457020, 5549561, 6816802, 7646467 and 9 more]; HAGH [PMID 5549561, 6816802, 8204670]; HAO1 [PMID 5549561, 8204670]; HAO2 [PMID 5549561, 8204670]; IL4I1 [PMID 5549561, 8204670]; LOX [PMID 5549561, 8204670]; LOXL1 [PMID 5549561, 8204670].
GPX1 catalyses a step that follows the step catalysed by LOXL2 [PMID 5549561, 8204670]; LOXL3 [PMID 5549561, 8204670, 28065600]; LOXL4 [PMID 5549561, 8204670]; MAOA [PMID 807573, 2764901, 3457020, 3996536, 4156831, 4398930 and 12 more]; MAOB [PMID 807573, 3457020, 3996536, 4016087, 4156831, 5549561 and 9 more]; N6AMT1 [PMID 5549561, 6816802, 8204670, 21193388]; NOX1 [PMID 5549561, 8204670]; NOX3 [PMID 5549561, 8204670]; NOX4 [PMID 807573, 3457020, 5549561, 8204670, 8428933, 16401067 and 9 more]; NOX5 [PMID 5549561, 8204670]; PAOX [PMID 5549561, 8204670]; PCYOX1 [PMID 5549561, 8204670]; PIPOX [PMID 5549561, 8204670, 10642506, 10772957]; PNPO [PMID 807573, 3457020, 5549561, 8204670, 8428933, 12824491 and 5 more]; PPOX [PMID 5549561, 8204670, 8771201]; QSOX1 [PMID 5549561, 8204670]; QSOX2 [PMID 5549561, 8204670]; RNLS [PMID 5549561, 8204670, 25531177]; SMOX [PMID 5549561, 8204670, 12141946, 12727196]; SUOX [PMID 956383, 5549561, 8204670, 10833429, 10919671, 12398934 and 5 more]; TRMT112 [PMID 5549561, 6816802, 8204670, 21193388]; TST [PMID 5549561, 6816802, 8204670, 25225291]; XDH [PMID 807573, 3457020, 5549561, 6094556, 8204670, 8428933 and 7 more].
GPX1 controls consumption of 12(R)-HPETE(1-) [PMID 6816802].
GPX1 controls production of 12(R)-HETE(1-) [PMID 6816802].